Category: Retinal Pigment Epithelial Detachment
Organism: Homo sapiens
Source: DisGeNet, disease

Members (9):
1. AIFM1, APAF1, CASP3, CASP9, COL2A1, CRB1, HP, IFNA2, PRKCQ